One subsystem of Lesiczka2024 - Genome-scale Metabolic Model Midichloria mitochondrii (BioModels MODEL2404170001), a genome-scale metabolic model of Candidatus Midichloria mitochondrii: 4 reactions and 4 genes.
The model assigns no subsystems; reactions are grouped by the KEGG pathway of their KEGG reaction, so a group may be only a fragment of its pathway.

reaction | equation | compartment | EC | gene rule | PMID
Glutaminase | L-Glutamine + H2O => L-Glutamate + Ammonium | cytosol | 1.4.1.13, 1.4.7.1, 3.5.1.2, 3.5.1.38, 4.3.3.6, 6.3.4.2, 6.3.5.2, 6.3.5.4, 6.3.5.5 | Ir9_Mm_00155 | -
Glutamate dehydrogenase  NAD | L-Glutamate + H2O + NAD+ <=> 2-Oxoglutarate + H+ + NADH + Ammonium | cytosol | 1.4.1.2, 1.4.1.3, 1.4.1.4 | Ir9_Mm_00577 | -
UDP-N-acetylmuramoyl-L-alanine synthetase | L-Alanine + ATP + UDP-N-acetylmuramate => ADP + H+ + Phosphate + UDP-N-acetylmuramoyl-L-alanine | cytosol | 6.3.2.8 | Ir9_Mm_01173 | -
UDP-N-acetylmuramoyl-L-alanyl-D-glutamate synthetase | ATP + D-Glutamate + UDP-N-acetylmuramoyl-L-alanine => ADP + H+ + Phosphate + UDP-N-acetylmuramoyl-L-alanyl-D-glutamate | cytosol | 6.3.2.9 | Ir9_Mm_00959 | -

Genes: Ir9_Mm_00577, Ir9_Mm_00155, Ir9_Mm_00959, Ir9_Mm_01173

Subsystem: D-Glutamine and D-glutamate metabolism